A logical model


Species
- EWS_FLI1_fusion: levels 0-1; fixed
- EWS_FLI1: levels 0-1
- c_Myc: levels 0-1
- LIN28: levels 0-1. LIN28 & !miR_200 & !Let_7  c_Myc:2 & !miR_200 & !Let_7   LIN28 & !miR_200:2 & !Let_7:2 & !(!miR_200:1 & !Let_7:1)  c_Myc:1 & !miR_200:2 & !Let_7:2 & !(!miR_200:1 & !Let_7:1) & !c_Myc:2
- Let_7: levels 0-1
- OCT4: levels 0-1
- STAT3: levels 0-1
- miR_145: levels 0-1
- SOX2: levels 0-1
- Stem: levels 0-2

Logical rules
- EWS_FLI1: level 1 if not miR_145 and EWS_FLI1_fusion; otherwise 0
   inputs: EWS_FLI1_fusion (activates), miR_145 (inhibits)
- c_Myc: level 1 if EWS_FLI1:1 and not miR_145 and not Let_7; otherwise 0
   inputs: EWS_FLI1 (activates), Let_7 (inhibits), miR_145 (inhibits)
- LIN28: level 1 if STAT3 or not Let_7 or LIN28 or SOX2 or c_Myc or not miR_145; otherwise 0
   inputs: LIN28 (activates), STAT3 (activates), SOX2 (activates), c_Myc (activates), Let_7 (inhibits), miR_145 (inhibits)
- Let_7: level 1 if (not EWS_FLI1:1 or not LIN28 or Let_7) and not c_Myc; otherwise 0
   inputs: EWS_FLI1 (inhibits), LIN28 (inhibits), c_Myc (inhibits), Let_7 (activates)
- OCT4: level 1 if LIN28 or OCT4 or SOX2 or not miR_145; otherwise 0
   inputs: LIN28 (activates), OCT4 (activates), SOX2 (activates), miR_145 (inhibits)
- STAT3: level 1 if not Let_7; otherwise 0
   inputs: Let_7 (inhibits)
- miR_145: level 1 if not EWS_FLI1 and not OCT4 and not SOX2; otherwise 0
   inputs: EWS_FLI1 (inhibits), OCT4 (inhibits), SOX2 (inhibits)
- SOX2: level 1 if not miR_145 and (SOX2 or EWS_FLI1 or OCT4); otherwise 0
   inputs: EWS_FLI1 (activates), OCT4 (activates), SOX2 (activates), miR_145 (inhibits)
- Stem: level 2 if OCT4 and SOX2 and not Let_7; level 1 if not (OCT4 and SOX2 and not Let_7) and (OCT4 or SOX2); otherwise 0
   inputs: OCT4 (activates), SOX2 (activates), Let_7 (inhibits)

This is modelo-ewing-stem-v4-boolean-final (GINsim logical model, repository danersilveira/Stem_Ewing_logical_model).



https://www.ncbi.nlm.nih.gov/pmc/articles/PMC4546706/